Nrap (MGI:MGI:1098765)
Organism: Mus musculus
Type: Gene Ontology causal activity model

Annotated activities:
- Nrap acts causally upstream of or within actin cytoskeleton organization [PMID 9295142]
Other statements:
- Nrap (located in myofibril) [PMID 11732910]